Dexmedetomidine
KEGG drug group DG00926

[Class]
Cardiovascular agent
DG01456  Adrenergic receptor agonist
DG01450  alpha-Adrenergic receptor agonist
DG01449  alpha2-Adrenergic receptor agonist
Metabolizing enzyme substrate
DG01892  CYP1A2 substrate
DG01638  CYP2A6 substrate
DG01639  CYP2C19 substrate
DG01644  CYP2D6 substrate
DG02855  CYP2E1 substrate

[Members]
D00514  Dexmedetomidine (USAN/INN)
D01205  Dexmedetomidine hydrochloride (JAN/USP)  <JP/US>

[Comment]
ATC code: N05CM18
